Relations between molecules in a Homo sapiens pathway from PathBank.
The pairs below are inferred automatically from reactions and complexes. Any citations are for those, not for the pair itself.

Each of ABCC8, ABCC9, KCNA5, KCND3, KCNE1, KCNE2, KCNH2, KCNIP2, KCNJ11, KCNJ2, KCNJ3, KCNJ4, KCNJ5, KCNJ8, KCNK1, KCNQ1 catalyses a step that precedes the step catalysed by ATP1A1, ATP1A2, ATP1A3, ATP1A4, ATP1B1, ATP1B2, ATP1B3, FXYD2 [PMID 2430951, 2477373, 2559024, 2838329, 8798450, 8918259 and 64 more]; HCN4.
Each of ALG10B, SNTA1, SNTB1, SNTB2 catalyses a step that precedes the step catalysed by ATP1A1, ATP1A2, ATP1A3, ATP1A4, ATP1B1, ATP1B2, ATP1B3, FXYD2, HCN4.
Each of ATP1A1, ATP1A2, ATP1A3, ATP1A4, ATP1B1, ATP1B2, ATP1B3, FXYD2 catalyses a step that precedes the step catalysed by ABCC8, ABCC9, KCNA5, KCND3, KCNE1, KCNE2, KCNH2, KCNIP2, KCNJ11, KCNJ2, KCNJ3, KCNJ4, KCNJ5, KCNJ8, KCNK1, KCNQ1 [PMID 2430951, 2477373, 2559024, 2838329, 8798450, 8918259 and 64 more]; ALG10B, SNTA1, SNTB1, SNTB2; DLG1, SCN5A, SCNN1A, SCNN1B, SCNN1D, SCNN1G [PMID 1309946, 1325650, 2430951, 2477373, 2559024, 2838329 and 51 more]; SLC8A1 [PMID 1374913, 2430951, 2477373, 2559024, 2838329, 8021246 and 12 more].
Each of CACNA1C, CACNA2D2, CACNB1, TRPV5 catalyses a step that precedes the step catalysed by RYR2; SLC8A1 [PMID 1309948, 1374913, 2457808, 2844759, 5961668, 6218823 and 54 more].
Each of CACNA1G, CACNA1H catalyses a step that precedes the step catalysed by RYR2, SLC8A1.
Each of DLG1, SCN5A, SCNN1A, SCNN1B, SCNN1D, SCNN1G catalyses a step that precedes the step catalysed by ATP1A1, ATP1A2, ATP1A3, ATP1A4, ATP1B1, ATP1B2, ATP1B3, FXYD2 [PMID 1309946, 1325650, 2430951, 2477373, 2559024, 2838329 and 51 more]; HCN4.
HCN4 catalyses a step that precedes the step catalysed by ABCC8, ALG10B, DLG1, KCNA5, KCND3, KCNE1, KCNE2, KCNH2, KCNIP2, KCNJ2, KCNJ3, KCNJ4, KCNJ5, KCNJ8, KCNK1, KCNQ1, SCN5A, SCNN1A, SCNN1B, SCNN1D, SCNN1G, SLC8A1, SNTA1, SNTB1, SNTB2; ABCC9, KCNJ11 [PMID 9023774, 9230439, 9452476, 9831708, 10025409, 10219239 and 55 more].
SLC8A1 catalyses a step that precedes the step catalysed by ATP1A1, ATP1A2, ATP1A3, ATP1A4, ATP1B1, ATP1B2, ATP1B3, FXYD2 [PMID 1374913, 2430951, 2477373, 2559024, 2838329, 8021246 and 12 more]; CACNA1C, CACNA2D2, CACNB1, TRPV5 [PMID 1309948, 1374913, 2457808, 2844759, 5961668, 6218823 and 54 more]; CACNA1G, CACNA1H, HCN4.
Each of ABCC8, ABCC9, KCNA5, KCND3, KCNE1, KCNE2, KCNH2, KCNIP2, KCNJ11, KCNJ2, KCNJ3, KCNJ4, KCNJ5, KCNJ8, KCNK1, KCNQ1 controls transport of the chemical potassium(1+) [PMID 9023774, 9230439, 9452476, 9831708, 10025409, 10219239 and 51 more].
Each of ALG10B, DLG1 controls transport of the chemical potassium(1+).
Each of ATP1A1, ATP1A2, ATP1A3, ATP1A4, ATP1B1, ATP1B2, ATP1B3 controls transport of the chemical sodium(1+) [PMID 2430951, 2477373, 2559024, 2838329, 8798450, 8918259 and 7 more]; potassium(1+) [PMID 2430951, 2477373, 2559024, 2838329, 8798450, 8833915 and 10 more].
Each of CACNA1C, CACNA2D2 controls transport of the chemical calcium(2+) [PMID 1309948, 2457808, 2844759, 5961668, 6218823, 7641683 and 63 more].
Each of CACNA1G, CACNA1H controls transport of the chemical calcium(2+).
Each of CACNB1, TRPV5 controls transport of the chemical calcium(2+) [PMID 1309948, 2457808, 2844759, 5961668, 6218823, 8107964 and 49 more].
FXYD2 controls transport of the chemical potassium(1+), sodium(1+) [PMID 2430951, 2477373, 2559024, 2838329, 8798450, 8918259 and 7 more].
HCN4 controls transport of the chemical sodium(1+); potassium(1+) [PMID 9023774, 9230439, 9452476, 9831708, 10025409, 10219239 and 51 more].
RYR2 controls transport of the chemical calcium(2+) [PMID 2298749, 2321095, 2536303, 7588753, 8809036, 9395096 and 10 more].
Each of SCN5A, SCNN1A, SCNN1B, SCNN1D, SCNN1G controls transport of the chemical sodium(1+) [PMID 1309946, 1325650, 7720699, 8626462, 8987816, 9037075 and 38 more].
SLC8A1 controls transport of the chemical calcium(2+), sodium(1+) [PMID 1374913, 8021246, 12406570, 20298697, 26421717].
Each of SNTA1, SNTB1, SNTB2 controls transport of the chemical sodium(1+).
Found in complexes with one another: ATP1A1, ATP1A2, ATP1A3, ATP1A4, ATP1B1, ATP1B2, ATP1B3, FXYD2 [PMID 14681455, 18075585, 19542013, 21228272, 25772291, 35803952 and 1 more].
Found in complexes with one another: ABCC8, ABCC9, KCNJ11, KCNJ8 [PMID 9182806, 9382894, 9488482, 9831708, 10194514, 14681455 and 6 more].
Found in complexes with one another: SCN5A, SNTA1, SNTB1, SNTB2 [PMID 14681455, 19899002, 29068540].
Found in complexes with one another: ALG10B, KCNE2, KCNH2 [PMID 10219239, 14681455].
Found in complexes with one another: CACNA1C, CACNA2D2, CACNB1.
Found in complexes with one another: CACNA1G, CACNA1H.
Found in complexes with one another: DLG1, KCNA5.
Found in complexes with one another: KCND3, KCNIP2.
Found in complexes with one another: KCNE1, KCNQ1 [PMID 12623297, 14681455, 20974964, 25037568].
Found in complexes with one another: KCNJ2, KCNJ4.
Found in complexes with one another: KCNJ3, KCNJ5 [PMID 9478984, 9765280, 14681455].
Found in complexes with one another: TPM1, TPM2.

Genes (45): ABCC8, ABCC9, ALG10B, ATP1A1, ATP1A2, ATP1A3, ATP1A4, ATP1B1, ATP1B2, ATP1B3, CACNA1C, CACNA1G, CACNA1H, CACNA2D2, CACNB1, DLG1, FXYD2, HCN4, KCNA5, KCND3, KCNE1, KCNE2, KCNH2, KCNIP2, KCNJ11, KCNJ2, KCNJ3, KCNJ4, KCNJ5, KCNJ8, KCNK1, KCNQ1, RYR2, SCN5A, SCNN1A, SCNN1B, SCNN1D, SCNN1G, SLC8A1, SNTA1, SNTB1, SNTB2, TPM1, TPM2, TRPV5
Small molecules (3): calcium(2+); potassium(1+); sodium(1+)

Pathway: Procainamide (Antiarrhythmic) Action Pathway